Possible Homo sapiens genes, matched automatically to the figure's text: STS

Caption: The biosynthetic pathway of stilbene compounds from sucrose as carbon source. The conversion of sucrose carbon into stilbenoids in grapevine cells involves several pathways from primary metabolism, that is glycolysis, pentose phosphate shunt and shikimate, to produce the amino acid phenylalanine as precursor of all polyphenolic compounds, and secondary metabolism, that is phenyl propanoid, to produce 4‐coumaroyl CoA as precursor of stilbenoids (Langcake and Pryce, ). The action of STS leads to the production of resveratrol as major stilbenoid, which is strongly induced (red dotted lines) under elicitation conditions with methylated β‐cyclodextrin (MBCD) and methyl jasmonate (MeJA). In transformed grapevine cell lines with either Vv ROMT or Hs CYP1B1 (green arrows), resveratrol is converted into methylated (pterostilbene) or hydroxylated (piceatannol) derivate, respectively. STS, stilbene synthase; Vv ROMT, resveratrol O‐methyltransferase from Vitis vinifera; Hs CYP1B1, human Cytochrome P450 hydroxylase 1B1.
Paper: Production of highly bioactive resveratrol analogues pterostilbene and piceatannol in metabolically engineered grapevine cell cultures. Ascensión Martínez‐Márquez, et al. Plant Biotechnol J. 2016 Sep;14(9):1813-1825. PMC5069453, F1
Pathway figure: The biosynthetic pathway of stilbene compounds from sucrose as carbon source
